EC 4.3.3, Amine-lyases (SABIO-RK enzyme)
Class: Lyases > Carbon-nitrogen lyases > Amine-lyases

Reactions measured:
- Acetaldehyde + Ethanolamine <-> Diethanolamine
- Triethanolamine <-> Acetaldehyde + Diethanolamine
- 2-Amino-4,5-dihydroxy-6-one-heptanoate-7-phosphate <-> Phosphate + 2 H2O + 3-Amino-4-hydroxybenzoic acid